Left side:
- (3R)-hydroxyeicosanoyl-CoA [(R)-3-hydroxyicosanoyl-CoA(4−)]: CHEBI:76373; formula C41H70N7O18P3S, charge -4; SMILES CCCCCCCCCCCCCCCCC[C@@H](O)CC(=O)SCCNC(=O)CCNC(=O)[C@H](O)C(C)(C)COP(=O)([O-])OP(=O)([O-])OC[C@H]1O[C@@H](n2cnc3c(N)ncnc32)[C@H](O)[C@@H]1OP(=O)([O-])[O-]
- NAD(+) [NAD(1−)]: CHEBI:57540; formula C21H26N7O14P2, charge -1; SMILES NC(=O)c1ccc[n+]([C@@H]2O[C@H](COP(=O)([O-])OP(=O)([O-])OC[C@H]3O[C@@H](n4cnc5c(N)ncnc54)[C@H](O)[C@@H]3O)[C@@H](O)[C@H]2O)c1
Right side:
- 3-oxoeicosanoyl-CoA [3-oxoicosanoyl-CoA(4−)]: CHEBI:65115; formula C41H68N7O18P3S, charge -4; SMILES CCCCCCCCCCCCCCCCCC(=O)CC(=O)SCCNC(=O)CCNC(=O)[C@H](O)C(C)(C)COP(=O)([O-])OP(=O)([O-])OC[C@H]1O[C@@H](n2cnc3c(N)ncnc32)[C@H](O)[C@@H]1OP(=O)([O-])[O-]
- NADH [NADH(2−)]: CHEBI:57945; formula C21H27N7O14P2, charge -2; SMILES NC(=O)C1=CN([C@@H]2O[C@H](COP(=O)([O-])OP(=O)([O-])OC[C@H]3O[C@@H](n4cnc5c(N)ncnc54)[C@H](O)[C@@H]3O)[C@@H](O)[C@H]2O)C=CC1
- H(+) [hydron]: CHEBI:15378; formula H, charge 1; SMILES [H+]
Reaction SMILES (left to right): CCCCCCCCCCCCCCCCC[C@@H](O)CC(=O)SCCNC(=O)CCNC(=O)[C@H](O)C(C)(C)COP(=O)([O-])OP(=O)([O-])OC[C@H]1O[C@@H](N2C=NC3=C2N=CN=C3N)[C@H](O)[C@@H]1OP(=O)([O-])[O-].NC(=O)C1=CC=C[N+]([C@@H]2O[C@H](COP(=O)([O-])OP(=O)([O-])OC[C@H]3O[C@@H](N4C=NC5=C4N=CN=C5N)[C@H](O)[C@@H]3O)[C@@H](O)[C@H]2O)=C1>>CCCCCCCCCCCCCCCCCC(=O)CC(=O)SCCNC(=O)CCNC(=O)[C@H](O)C(C)(C)COP(=O)([O-])OP(=O)([O-])OC[C@H]1O[C@@H](N2C=NC3=C2N=CN=C3N)[C@H](O)[C@@H]1OP(=O)([O-])[O-].NC(=O)C1=CN([C@@H]2O[C@H](COP(=O)([O-])OP(=O)([O-])OC[C@H]3O[C@@H](N4C=NC5=C4N=CN=C5N)[C@H](O)[C@@H]3O)[C@@H](O)[C@H]2O)C=CC1.[H+]
Status: approved, chemically balanced.

Enzymes curated in Swiss-Prot (3 proteins, 3 organisms):
- Homo sapiens (Human): HSD17B4, Peroxisomal multifunctional enzyme type 2 (P51659; physiological direction left-to-right; curator inference; PMID:15060085)
- Mus musculus (Mouse): Hsd17b4, Peroxisomal multifunctional enzyme type 2 (P51660; physiological direction left-to-right; by similarity)
- Rattus norvegicus (Rat): Hsd17b4, Peroxisomal multifunctional enzyme type 2 (P97852; physiological direction left-to-right; by similarity)

These participants make up RHEA:78595: (3R)-hydroxyeicosanoyl-CoA + NAD(+) = 3-oxoeicosanoyl-CoA + NADH + H(+)
Gene Ontology function: GO:0106386 (3R)-3-hydroxyacyl-CoA dehydrogenase (NAD+) activity
Specific form of: a long-chain (3R)-hydroxyacyl-CoA + NAD(+) = a long-chain 3-oxo-fatty acyl-CoA + NADH + H(+) (RHEA:78935)
